Organism: Polaromonas naphthalenivorans (strain CJ2)

Sub-pathway: L-leucine from 3-methyl-2-oxobutanoate
Step 1 of 4: 2-isopropylmalate synthase, gene leuA (Pnap_1721), UniProt A1VN06, EC 2.3.3.13
  3-methyl-2-oxobutanoate + acetyl-CoA + H2O = (2S)-2-isopropylmalate + CoA + H(+) [RHEA:21524]
  Cofactors: Mn(2+)
  Location: Cytoplasm
  Evidence for the pathway: by sequence model
Step 2 of 4: 3-isopropylmalate dehydratase large subunit, gene leuC (Pnap_3039), UniProt A1VRR0, EC 4.2.1.33
  (2R,3S)-3-isopropylmalate = (2S)-2-isopropylmalate [RHEA:32287]
  Cofactors: [4Fe-4S] cluster
  Evidence for the pathway: by sequence model
Step 2 of 4: 3-isopropylmalate dehydratase small subunit, gene leuD (Pnap_3040), UniProt A1VRR1, EC 4.2.1.33
  (2R,3S)-3-isopropylmalate = (2S)-2-isopropylmalate [RHEA:32287]
  Function: Catalyzes the isomerization between 2-isopropylmalate and 3-isopropylmalate, via the formation of 2-isopropylmaleate.
  Evidence for the pathway: by sequence model

Pathway: L-leucine biosynthesis (amino-acid biosynthesis) in Polaromonas naphthalenivorans (strain CJ2).
